EC 1.14.12.18: biphenyl 2,3-dioxygenase (BRENDA) (part 2 of 4)
Reaction: biphenyl + NADH + H+ + O2 = (1S,2R)-3-phenylcyclohexa-3,5-diene-1,2-diol + NAD+

Protein in Comamonas testosteroni: studied in [Hurtubise 1996, Hurtubise 1998, Imbeault 2000]; B-356 [L'Abbee J.B.; Barriault 2005, Francova 2004, Barriault 2002, Correa 2010c]; strain B-356, hybrid biphenyl dioxygenases obtained by recombining Burkholderia sp. strain LB400 bphA with the homologous gene of Comamonas testosteroni B-356 [Barriault 2001]; bphA (Q46372), bphA1 (Q8KZP9) (bphA (Q46372): alpha subunit; strain B-356 and strain TK102; bphA1 (Q8KZP9): large subunit; strain B-356 and strain TK102) [Witzig 2006]; bphA (Q46372) (alpha-subunit of biphenyl dioxygenase; B-356) [Baig 2010]; TK102 [Vezina 2008]
Substrates and products in Comamonas testosteroni: 2,2'-dichlorobiphenyl + NADH + O2 -> 5,6-dihydroxy-1-phenylcyclohexa-1,3-diene + 2,3-dihydroxy-2'-chlorobiphenyl + NAD+ + HCl [Hurtubise 1998]; 2,5-dichlorobiphenyl + NADH + O2 -> cis-2',3'-dihydroxy-1'-(2,5-dichlorophenyl)-cyclohexa-4',6'-diene + 3,4-dihydroxy-1-phenylcyclohexa-1,5-diene + NAD+ + HCl (no 3,4-dihydrodiol as product) [Hurtubise 1998]; 3,3'-dichlorobiphenyl + NADH + O2 -> 5,6-dihydroxy-1-phenylcyclohexa-1,3-diene + 4,5-dihydroxy-1-phenylcyclohexa-1,2-diene + NAD+ + HCl [Hurtubise 1998]; biphenyl + NAD(P)H + O2 -> 2,3-dihydro-dihydroxybiphenyl + NAD(P)+ [Hurtubise 1998]; dibenzo-p-dioxin + NADH + O2 -> 2,2',3-trihydroxybiphenyl ether + NAD+ [L'Abbee J.B.; Barriault 2005]; dibenzofurane + NADH + O2 -> 2,2',3-trihydroxybiphenyl + dihydro-dihydroxy-dibenzofuran + NAD+ (product: + small amounts of 2,2',3-trihydroxybiphenyl. 2,2',3-dihydroxybiphenyl results from angular oxygenation, dihydro-dihydroxy-dibenzofuran results from lateral oxygenation) [L'Abbee J.B.; Barriault 2005]; 2,2'-dichlorobiphenyl + NADH + H+ + O2 -> ? (wild-type enzyme) [Barriault 2001]; 3,3'-dichlorobiphenyl + NADH + H+ + O2 -> ? (wild-type enzyme) [Barriault 2001]; biphenyl + NADH + H+ + O2 -> ? (wild-type enzyme) [Barriault 2001]; no activity with 4,4'-dichlorobiphenyl and 2,2',5,5'-tetrachlorobiphenyl [Barriault 2001]; 2-hydroxy-3,5-dichlorobiphenyl + NADH + H+ + O2 -> ? (ortho-meta-oxygenation, hydroxylation on the non-substituted ring) [Francova 2004]; 2-hydroxy-3-chlorobiphenyl + NADH + H+ + O2 -> 5-(3-chloro-2-hydroxyphenyl)-6-hydroxy-3-cyclohexen-1-one + NAD+ (ortho-meta-oxygenation, hydroxylation on the non-substituted ring; product: + minor amounts of dihydroxybiphenyl, generated by the rearrangement of cis-2,3-dihydro-2,3-dihydroxy-2'-hydroxy-3'-chlorobiphenyl and minor amounts of cis-2,3-dihydro-2,3-dihydroxy-2'-hydroxy-3'-chlorobiphenyl and 2-hydroxy-3-chloro-2',3'-dihydroxybiphenyl. 5-(3-chloro-2-hydroxyphenyl)-6-hydroxy-3-cyclohexen-1-one is likely generated from the rearrangement of cis-2,3-dihydro-2,3-dihydroxy-2'-hydroxy-3'-chlorobiphenyl) [Francova 2004]; 2-hydroxy-5-chlorobiphenyl + NADH + H+ + O2 -> cis-2,3-dihydro-2,3-dihydroxy-2'-hydroxy-5'-chlorobiphenyl + 5-(5-chloro-2-hydroxyphenyl)-6-hydroxy-3-cyclohexene-1-one + 2,2'-dihydroxy-5-chlorobiphenyl + 2,3'-dihydroxy-5-chlorobiphenyl + NAD+ (ortho-meta-oxygenation, hydroxylation on the non-substituted ring; product: minor amounts of cis-2,3-dihydro-2,3-dihydroxy-2'-hydroxy-5'-chlorobiphenyl are also found as well as 2-hydroxy-5-chloro-2',3'-dihydroxybiphenyl which is most likely generated by spontaneous rearrangement and dehydrogenation of cis-2,3-dihydro-2,3-dihydroxy-2'-hydroxy-5'-chlorobiphenyl. 5-(5-chloro-2-hydroxyphenyl)-6-hydroxy-3-cyclohexene-1-oneis likely to be generated from rearrangement of cis-2,3-dihydro-2,3-dihydroxy-2'-hydroxy-5'-chlorobiphenyl. 2,2'-Dihydroxy-5-chlorobiphenyl and 2,3'-dihydroxy-5-chlorobiphenyl are also generated by the loss of OH and rearrangement of cis-2,3-dihydro-2,3-dihydroxy-2'-hydroxy-5'-chlorobiphenyl) [Francova 2004]
Substrates and products in Comamonas testosteroni: 2,2',3,3'-tetrachlorobiphenyl + NADH + O2 -> ? [Barriault 2002]; 2,3',4'-trichlorobiphenyl + NADH + O2 -> ? [Barriault 2002]; 2,3,4'-trichlorobiphenyl + NADH + O2 -> ? [Barriault 2002]; 3,3'-dichlorobiphenyl + NADH + O2 -> ? [Barriault 2002]; 3,3'-dichlorobiphenyl + NADH + H+ + O2 -> 5,6-dihydroxy-1-phenylcyclohexa-1,3-diene + 4,5-dihydroxy-1-phenylcyclohexa-1,2-diene + NAD+ + HCl [Baig 2010]; 4,4'-dichlorobiphenyl + NADH + H+ + O2 -> 2,3-dihydroxy-4,4'-dichlorobiphenyl + NAD+ [Baig 2010]; biphenyl + NADH + H+ + O2 -> 2,3-dihydro-dihydroxybiphenyl + NAD+ [Baig 2010]
Cofactors in Comamonas testosteroni: Ferredoxin (part of a multicomponent enzyme) [Hurtubise 1996]; NADH [Baig 2010]
Metals and ions in Comamonas testosteroni: Fe2+ (contains a [2Fe-2S] Rieske-type center carrying a mononuclear Fe2+) [Hurtubise 1996]; Fe2+ (coordination geometry of Fe-ion along with the oxygen and different polychlorinated biphenyl congeners) [Baig 2010]
Activators (+) in Comamonas testosteroni: exposure of soil microcosms to different polychlorinated biphenyl congeners results in different bacterial community structures and abundance of BPH genes [Correa 2010c]
KM in Comamonas testosteroni: 0.094 mM for biphenyl (parental protein) [Hurtubise 1996]; 1.1 mM for biphenyl (recombinant His-tagged protein) [Hurtubise 1996]; 0.0026 mM for 2,2'-dichlorobiphenyl (recombinant, purified protein) [Imbeault 2000]; 0.0033 mM for 3,3'-dichlorobiphenyl (recombinant, purified protein) [Imbeault 2000]; 0.0062 mM for biphenyl (recombinant, purified protein) [Imbeault 2000]; 0.028 mM for O2 (recombinant, purified protein) [Imbeault 2000]
Specific activity in Comamonas testosteroni: 4.9 µmol/min/mg (recombinant protein after purification) [Imbeault 2000]
Variants in Comamonas testosteroni: T375N (conversion of sequence to corresponding sequence of Pseudomonas sp. strain LB400) [Hurtubise 1998]; characterization of hybrid biphenyl dioxygenases obtained by recombining Burkholderia sp. strain Comamonas testosteroni LB400 bphA with the homologous gene of Comamonas testosteroni B-356. The C-terminal portion of Burkholderia sp. LB400 alpha-subunit can withstand extensive structural modifications, and that these modifications can change the catalytic properties of the enzyme. Exchanging the C-terminal portion of Comamonas testosteroni B-356 BPDO alpha-subunit with that of Burkholderia sp. LB400 alpha-subunit generates inactive chimeras [Barriault 2001]; N348H (wild-type enzyme shows less than 10% activity with 2,6-dichlorobiphenyl, 4,4'-dichlorobiphenyl - mutant enzyme shows about 55% depletion. Wild-type enzyme shows no degradation of 2,4,4'-trichlorobiphenyl and 2,2',5,5'-tetrachlorobiphenyl - mutant enzyme shows 50% and 92% depletion) [Barriault 2002]; N348H/A404V (wild-type enzyme shows less than 10% activity with 2,6-dichlorobiphenyl, 4,4'-dichlorobiphenyl - mutant enzyme shows about 55% depletion. Wild-type enzyme shows no degradation of 2,4,4'-trichlorobiphenyl and 2,2',5,5'-tetrachlorobiphenyl - mutant enzyme shows 29% and 84% depletion) [Barriault 2002]
Subunits in Comamonas testosteroni: heterohexamer (alpha3,beta3, 3 * 53600 + 3 * 25200, SDS-PAGE and gel filtration) [Hurtubise 1996]; construction of a three-dimensional model of alpha-subunit of biphenyl dioxygenase (BphA). BphA active site is composed of two domains, the catalytic domain (residues 1-58 and 176-457) and the Rieske domain (residues 59–166). The active site pocket, which is lined mostly by hydrophobic residues (Phe227, Trp390, Phe 376, Asp386, Phe382 and Ala234) is located between the core beta-sheet and alpha-helices in the catalytic domain of the alpha-subunit [Baig 2010]; diversity of the C-terminal portion of the biphenyl dioxygenase large subunit [Vezina 2008]
Molecular weight in Comamonas testosteroni: 25200 Da (beta subunit with His-tag, SDS-PAGE) [Hurtubise 1996]; 44000 Da (native, recombinant and purified alpha subunit with His-tag, HPLC gel filtration) [Hurtubise 1996]; 53600 Da (alpha subunit with His-tag, SDS-PAGE) [Hurtubise 1996]; 186000 Da (native protein with His-tag, HPLC gel filtration) [Hurtubise 1996]; 234000 Da (native protein, HPLC gel filtration) [Hurtubise 1996]
pH optimum in Comamonas testosteroni: 5.5-6 [Hurtubise 1996]
Temperature optimum in Comamonas testosteroni: 40 °C [Hurtubise 1996]
Storage in Comamonas testosteroni: -70°C, several months [Hurtubise 1996]
Oxidation stability in Comamonas testosteroni: 20 min preincubation of His-tagged enzyme with 5 mM dithiothreitol on ice can restore activity of older preparations [Hurtubise 1996]
Cloning in Comamonas testosteroni: in Escherichia coli, strains M15 and SG13009 [Hurtubise 1996]; in Pseudomonas putida strain KT2442 [Imbeault 2000]; expression in Escherichia coli [L'Abbee J.B.; Barriault 2005]
Purification in Comamonas testosteroni: His-tagged ISP, expressed in Escherichia coli [Hurtubise 1996]; purification from heterologous expression in Pseudomonas putida KT2442 [Imbeault 2000]
Names used in Comamonas testosteroni: BPDO [L'Abbee J.B.; Barriault 2005, Barriault 2001, Barriault 2002, Baig 2010, Vezina 2008]; biphenyl dioxygenase [Witzig 2006, Correa 2010c, Baig 2010, Vezina 2008]; BphA1 [Witzig 2006]; BPH [Correa 2010c]; biphenyl-2,3-dioxygenase [Baig 2010]; BphA [Baig 2010, Vezina 2008]

Protein in Burkholderia sp.: studied in [Seeger 2001, Barriault 2002, Zielinski 2003, Zielinski 2002]; strain LB400, hybrid biphenyl dioxygenases obtained by recombining Burkholderia sp. strain LB400 bphA with the homologous gene of Comamonas testosteroni B-356 [Barriault 2001]; LB400 [Francova 2004]; O86136 (alpha subunit) [Witzig 2006]
Natural substrates and products in Burkholderia sp.: enzyme of biphenyl catabolic pathway [Seeger 2001]
Substrates and products in Burkholderia sp.: 2,2'-dibromobiphenyl + NADH + H+ + O2 -> ? [Seeger 2001]; 2,2'-dichlorobiphenyl + NADH + H+ + O2 -> ? [Seeger 2001, Barriault 2001]; 2,2'-difluorobiphenyl + NADH + H+ + O2 -> ? [Seeger 2001]; 2,2'-dihydroxybiphenyl + NADH + H+ + O2 -> ? [Seeger 2001]; 2,2'-dinitrobiphenyl + NADH + H+ + O2 -> ? [Seeger 2001]; 2,2',5,5'-tetrachlorobiphenyl + NADH + H+ + O2 -> ? [Barriault 2001]; 4,4'-dichlorobiphenyl + NADH + H+ + O2 -> ? [Barriault 2001]; biphenyl + NADH + H+ + O2 -> ? [Barriault 2001]; no activity with 3,3'-dichlorobiphenyl [Barriault 2001]; 2-hydroxy-3,5-dichlorobiphenyl + NADH + H+ + O2 -> ? (ortho-meta-oxygenation, hydroxylation on the non-substituted ring) [Francova 2004]; 2-hydroxy-3-chlorobiphenyl + NADH + H+ + O2 -> 5-(3-chloro-2-hydroxyphenyl)-6-hydroxy-3-cyclohexen-1-one + NAD+ (ortho-meta-oxygenation, hydroxylation on the non-substituted ring; product: + minor amounts of dihydroxybiphenyl, generated by the rearrangement of cis-2,3-dihydro-2,3-dihydroxy-2'-hydroxy-3'-chlorobiphenyl and minor amounts of cis-2,3-dihydro-2,3-dihydroxy-2'-hydroxy-3'-chlorobiphenyl and 2-hydroxy-3-chloro-2',3'-dihydroxybiphenyl. 5-(3-chloro-2-hydroxyphenyl)-6-hydroxy-3-cyclohexen-1-one is likely generated from the rearrangement of cis-2,3-dihydro-2,3-dihydroxy-2'-hydroxy-3'-chlorobiphenyl) [Francova 2004]; 2-hydroxy-5-chlorobiphenyl + NADH + H+ + O2 -> cis-2,3-dihydro-2,3-dihydroxy-2'-hydroxy-5'-chlorobiphenyl + 5-(5-chloro-2-hydroxyphenyl)-6-hydroxy-3-cyclohexene-1-one + 2,2'-dihydroxy-5-chlorobiphenyl + 2,3'-dihydroxy-5-chlorobiphenyl + NAD+ (ortho-meta-oxygenation, hydroxylation on the non-substituted ring; product: minor amounts of cis-2,3-dihydro-2,3-dihydroxy-2'-hydroxy-5'-chlorobiphenyl are also found as well as 2-hydroxy-5-chloro-2',3'-dihydroxybiphenyl which is most likely generated by spontaneous rearrangement and dehydrogenation of cis-2,3-dihydro-2,3-dihydroxy-2'-hydroxy-5'-chlorobiphenyl. 5-(5-chloro-2-hydroxyphenyl)-6-hydroxy-3-cyclohexene-1-oneis likely to be generated from rearrangement of cis-2,3-dihydro-2,3-dihydroxy-2'-hydroxy-5'-chlorobiphenyl. 2,2'-Dihydroxy-5-chlorobiphenyl and 2,3'-dihydroxy-5-chlorobiphenyl are also generated by the loss of OH and rearrangement of cis-2,3-dihydro-2,3-dihydroxy-2'-hydroxy-5'-chlorobiphenyl) [Francova 2004]; 2,2',3,3'-tetrachlorobiphenyl + NADH + O2 -> ? [Barriault 2002]; 2,2',5,5'-tetrachlorobiphenyl + NADH + O2 -> ? [Barriault 2002]; 2,3'-dichlorobiphenyl + NADH + H+ + O2 -> 3-chloro-5-(2-chlorophenyl)cyclohexa-3,5-diene-1,2-diol + 4-chloro-3-(3-chlorophenyl)cyclohexa-3,5-diene-1,2-diol + 5-chloro-3-(2-chlorophenyl)cyclohexa-3,5-diene-1,2-diol [Zielinski 2003]
Substrates and products in Burkholderia sp.: 3,4'-dichlorobiphenyl + NADH + H+ + O2 -> 3-chloro-5-(4-chlorophenyl)cyclohexa-3,5-diene-1,2-diol + 3-chloro-6-(3-chlorophenyl)cyclohexa-3,4-diene-1,2-diol [Zielinski 2003]
Variants in Burkholderia sp.: characterization of hybrid biphenyl dioxygenases obtained by recombining Burkholderia sp. strain Comamonas testosteroni LB400 bphA with the homologous gene of Comamonas testosteroni B-356. The C-terminal portion of Burkholderia sp. LB400 alpha-subunit can withstand extensive structural modifications, and that these modifications can change the catalytic properties of the enzyme. Exchanging the C-terminal portion of Comamonas testosteroni B-356 BPDO alpha-subunit with that of Burkholderia sp. LB400 alpha-subunit generates inactive chimeras [Barriault 2001]; T335G/F336I/N338T/I341T (relaxation of the enzyme towards polychlorinated biphenyls. Wild-type enzyme shows less than 10% degradation with 2,6-dichlorobiphenyl, 3,3'-dichlorobiphenyl, 4,4'-dichlorobiphenyl, 2,3',4'-trichlorobiphenyl - the mutant enzyme enzyme shows 45 to 99% depletion depending on the substrate. Wild-type enzyme shows no degradation of 2,4,4'-trichlorobiphenyl, mutant enzyme shows 44% depletion) [Barriault 2002]; A234S (significant change in regiospecificity of substrate dioxygenation, factor 2.3) [Zielinski 2003]; F332A (significant change in regiospecificity of substrate dioxygenation) [Zielinski 2003]; F378A (very strong change in regiospecificity of substrate dioxygenation, factor higher than 7) [Zielinski 2003]; F384A (very strong change in regiospecificity of substrate dioxygenation, factor higher than 7) [Zielinski 2003]; G389A (significant change in regiospecificity of substrate dioxygenation) [Zielinski 2003]; I243A (significant change in regiospecificity of substrate dioxygenation) [Zielinski 2003]; I326A (significant change in regiospecificity of substrate dioxygenation) [Zielinski 2003]; M231A (very strong change in regiospecificity of substrate dioxygenation, factor higher than 7) [Zielinski 2003]; M324A (significant change in regiospecificity of substrate dioxygenation) [Zielinski 2003]; N377A (significant change in regiospecificity of substrate dioxygenation) [Zielinski 2003]; P334A (significant change in regiospecificity of substrate dioxygenation) [Zielinski 2003]; V383S (significant change in regiospecificity of substrate dioxygenation) [Zielinski 2003]; V393S (significant change in regiospecificity of substrate dioxygenation) [Zielinski 2003]; W342A (significant change in regiospecificity of substrate dioxygenation) [Zielinski 2003]; W392A (significant change in regiospecificity of substrate dioxygenation) [Zielinski 2003]; generation of 8 chimeric enzyme systems that each consists of a hybrid hydroxylase alpha subunit (BphA1) containing segments from Burkholderia sp. strain LB400 and Rhodococcus globerulus P6, and of a hydroxylase beta subunit (BphA2), a ferredoxin (BphA3) and a ferredoxin reductase (BphA4) from strain LB400. All hybrid bphA1 genes are expressed at high levels. Seven of the resulting fusion subunits functionally interacts with the other polypeptides of the dioxygenase system to yield catalytically active enzymes.The construction of appropriate hybrid genes may be used as a general strategy to overcome problems in obtaining heterologous biphenyl dioxygenase activities in Escherichia coli or other host organisms [Zielinski 2002]
Cloning in Burkholderia sp.: the construction of appropriate hybrid genes may be used as a general strategy to overcome problems in obtaining heterologous biphenyl dioxygenase activities in Escherichia coli or other host organisms [Zielinski 2002]
Names used in Burkholderia sp.: BPDO [Barriault 2001, Barriault 2002]; biphenyl dioxygenase [Witzig 2006]; BphA1 [Witzig 2006]

Protein in Sphingobium yanoikuyae: former name Beijerinckia sp. [Resnick 1993, Resnick 1996]; formerly Beijerinckia sp. and Sphingomonas yanoikuyae [Yu 2007]; studied in [Ferraro 2007, Chadhain 2007, Zhao 2017]
Natural substrates and products in Sphingobium yanoikuyae: biphenyl 2,3-dioxygenase is responsible for the ability of Sphingobium yanoikuyae strain B1 to dihydroxylate large aromatic compounds, such as chrysene and benzo[a]pyrene [Ferraro 2007]; biphenyl + NADH + H+ + O2 -> (1S,2R)-3-phenylcyclohexa-3,5-diene-1,2-diol + NAD+ [Zhao 2017]
Substrates and products in Sphingobium yanoikuyae: biphenyl + NAD(P)H + O2 -> (1S,2R)-dihydroxy-3-phenylcyclohexa-3,5-diene + NAD(P)+ [Resnick 1993]; carbazole + NADH + O2 -> 3-hydroxycarbazole + NAD+ (formation of an unstable cis-carbazole-3,4-dihydrodiol is proposed) [Resnick 1993]; 6,7-dihydro-5H-benzocycloheptene + NAD(P)H + O2 -> (-)-cis-(1R,2S)-dihydroxybenzocycloheptane + NAD(P)+ [Resnick 1996]; benzo[a]pyrene + NADH + O2 -> ? [Yu 2007]; biphenyl + NAD(P)H + O2 -> cis-biphenyl 2,3-dihydrodiol + NAD(P)+ [Yu 2007]; naphthalene + NADH + O2 -> ? [Yu 2007]; phenanthrene + NADH + O2 -> ? [Yu 2007]; a single multicomponent dioxygenase enzyme is involved in the initial oxidation of both biphenyl and naphthalene in Sphingobium yanoikuyae strain B1 [Chadhain 2007]; phenazine + NADH + H+ + O2 -> 1,2-dihydro-1,2-dihydroxyphenazine + NAD+ [Zhao 2017]
Cofactors in Sphingobium yanoikuyae: NADH [Yu 2007, Zhao 2017]; NADPH [Yu 2007]
Metals and ions in Sphingobium yanoikuyae: Iron (exogenous ferrous iron is required for maximal activity, the oxygenase component contains 2.43 g/mol iron, the ferredoxin component contains 2.1 g/mol iron) [Yu 2007]
Specific activity in Sphingobium yanoikuyae: 28.9 µmol/min/mg (oxygenase component, crude cell extract) [Yu 2007]; 217 µmol/min/mg (oxygenase component, after 10fold purification) [Yu 2007]
Subunits in Sphingobium yanoikuyae: heterotrimer (oxygenase component, MALDI-TOF) [Yu 2007]
Molecular weight in Sphingobium yanoikuyae: 12000 Da (ferredoxin component, SDS-PAGE) [Yu 2007]; 43000 Da (reductase component, SDS-PAGE) [Yu 2007]; 217000 Da (oxygenase component, SDS-PAGE) [Yu 2007]
Crystal structure in Sphingobium yanoikuyae: hanging drop vapour diffusion method using 20% (w/v) polyethylene glycol 3350, 1 M NaCl and 0.1 M ZnCl2 at 6°C [Yu 2007]
Cloning in Sphingobium yanoikuyae: expressed in Escherichia coli strain BL21Star [Yu 2007]; expressed in Escherichia coli DH5alpha cells [Zhao 2017]
Purification in Sphingobium yanoikuyae: butyl-Sepharose XK26/40 column chromatography, Q-Sepharose column chromatography, and hydroxyapatite column chromatography [Yu 2007]
Names used in Sphingobium yanoikuyae: biphenyl dioxygenase [Yu 2007]; BPDO [Yu 2007]; biphenyl 2, 3-dioxygenase [Zhao 2017]; ThebphA1fA2f [Zhao 2017]

Protein in Rhodococcus globerulus: studied in [McKay 1997, Chebrou 1999]; P6 [Zielinski 2002, Correa 2010c, Vezina 2008]; bphA1 (Q52757) (large subunit) [Witzig 2006]
Substrates and products in Rhodococcus globerulus: 2-chlorobiphenyl + NADH + O2 -> cis-2',3'-dihydroxy-1'-(2-chlorophenyl)-cyclohexa-4',6'-diene + catechol + NAD+ (no catechol formation) [McKay 1997]; 3,4'-dichlorobiphenyl + NAD(P)H + O2 -> 5,6-dihydroxy-3,4'-dichlorobiphenyl + NAD(P)+ [McKay 1997]; 3-chlorobiphenyl + NADH + O2 -> cis-2',3'-dihydroxy-1'-(3-chlorophenyl)-cyclohexa-4',6'-diene + NAD+ [McKay 1997]; 4,4'-dichlorobiphenyl + NAD(P)H + O2 -> 2,3-dihydroxy-4,4'-dichlorobiphenyl + NAD(P)+ [McKay 1997]; 4-chlorobiphenyl + NADH + O2 -> 2',3'-dihydrodiol-4-chlorobiphenyl + NAD+ [McKay 1997]; 2,2'-dichlorobiphenyl + NADH + O2 -> 5,6-dihydroxy-1-phenylcyclohexa-1,3-diene + 2,3-dihydroxy-2'-chlorobiphenyl + NAD+ + HCl [Chebrou 1999]; 2,5-dichlorobiphenyl + NADH + O2 -> cis-2',3'-dihydroxy-1'-(2,5-dichlorophenyl)-cyclohexa-4',6'-diene + 3,4-dihydroxy-1-phenylcyclohexa-1,5-diene + NAD+ + HCl [Chebrou 1999]; 3,3'-dichlorobiphenyl + NADH + O2 -> 5,6-dihydroxy-1-phenylcyclohexa-1,3-diene + 4,5-dihydroxy-1-phenylcyclohexa-1,2-diene + NAD+ + HCl [Chebrou 1999]; biphenyl + NAD(P)H + O2 -> 2,3-dihydro-dihydroxybiphenyl + NAD(P)+ [Chebrou 1999]
Expression in Rhodococcus globerulus: exposure of soil microcosms to different polychlorinated biphenyl congeners results in different expression patterns of biphenyl dioxygenase genes [Correa 2010c]
Variants in Rhodococcus globerulus: generation of 8 chimeric enzyme systems that each consists of a hybrid hydroxylase alpha subunit (BphA1) containing segments from Burkholderia sp. strain LB400 and Rhodococcus globerulus P6, and of a hydroxylase beta subunit (BphA2), a ferredoxin (BphA3) and a ferredoxin reductase (BphA4) from strain LB400. All hybrid bphA1 genes are expressed at high levels. Seven of the resulting fusion subunits functionally interacts with the other polypeptides of the dioxygenase system to yield catalytically active enzymes.The construction of appropriate hybrid genes may be used as a general strategy to overcome problems in obtaining heterologous biphenyl dioxygenase activities in Escherichia coli or other host organisms [Zielinski 2002]
Subunits in Rhodococcus globerulus: diversity of the C-terminal portion of the biphenyl dioxygenase large subunit [Vezina 2008]
Cloning in Rhodococcus globerulus: in Pseudomonas putida strain KT2442 [McKay 1997, Chebrou 1999]; in Escherichia coli strain M15 and SG13009 [Chebrou 1999]; the construction of appropriate hybrid genes may be used as a general strategy to overcome problems in obtaining heterologous biphenyl dioxygenase activities in Escherichia coli or other host organisms [Zielinski 2002]
Purification in Rhodococcus globerulus: His-tagged ISP, expressed in Escherichia coli and Pseudomonas putida [Chebrou 1999]
Names used in Rhodococcus globerulus: biphenyl dioxygenase [Witzig 2006, Correa 2010c, Vezina 2008]; BphA1 [Witzig 2006]; BPH [Correa 2010c]; BPDO [Vezina 2008]; BphA [Vezina 2008]

Protein in Pseudomonas oleovorans KF707: studied in [Erickson 1993, Han 2005, Suenaga 2006a, Shindo 2005, Shindo 2007, Seo 2011]; KF707 [Kim 2003, Suenaga 2001, Seo 2009, Correa 2010c, Vezina 2008, Capodicasa 2009]; bphA (Q52028) (alpha subunit) [Witzig 2006]
Natural substrates and products in Pseudomonas oleovorans KF707: biphenyl + NADH + H+ + O2 -> 2,3-dihydro-dihydroxybiphenyl + NAD+ [Seo 2011]
Substrates and products in Pseudomonas oleovorans KF707: overview on polychlorinated biphenyls [Erickson 1993]; 6-hydroxyflavanone + O2 + NAD(P)H -> ? [Han 2005]; 7-hydroxyflavanone + O2 + NAD(P)H -> ? [Han 2005]; biphenyl + NAD(P)H + O2 -> cis-biphenyl 2,3-dihydrodiol + NAD(P)+ [Han 2005, Suenaga 2006a, Shindo 2005]; the enzyme also shows monooxygenase activity by converting 2(R)- and 2(S)-flavanone to their corresponding epoxides, whereby the epoxide bond is formed between C2' and C3' on the B ring of the flavanone [Han 2005]; the enzyme does not produce metabolites from 2'-hydroxyflavanone, 3'-hydroxyflavanone, and naringenin [Han 2005]; 2,2'-dichlorobiphenyl + NADH + O2 -> 2,3-dihydroxy-2'-chlorobiphenyl + 3,4-dihydro-3,4-dihydroxy-2,2'-dichlorobiphenyl + NAD+ [Suenaga 2006a]; 2,5,4'-trichlorobiphenyl + NADH + O2 -> ? [Suenaga 2006a]; 4,4'-dichlorobiphenyl + NAD(P)H + O2 -> 2,3-dihydroxy-4,4'-dichlorobiphenyl + NAD(P)+ [Suenaga 2006a]; 4-methylbiphenyl + NADH + O2 -> 2-hydroxy-6-oxo-6-[4-methylphenyl]-hexa-2,4-dienoic acid + NAD+ [Suenaga 2006a]; flavone + O2 + NADH + H+ -> cis-flavone-2',3'-dihydrodiol + ? (the flavone metabolite is 2-[(5S,6R)-5,6-dihydroxycyclohexa-1,3-dienyl]-4H-chromen-4-one) [Seo 2009]; isoflavone + O2 + NADH + H+ -> 2',3'-dihydro-2',3'-cis-dihydroxyflavone + NAD+ (biphenyl dioxygenase induces 2',3'-cis-dihydroxylation of the B-ring of isoflavone, the isoflavone metabolite is 3-[(5S,6R)-5,6-dihydroxycyclohexa-1,3-dienyl]-4H-chromen-4-one) [Seo 2009]; (3R,4R)-cis-isoflavan-4-ol + NADH + H+ + O2 -> (3R,4R)-3-(7-oxabicyclo[4.1.0]hepta-1,3,5-trien-2-yl)-3,4-dihydro-2H-chromen-4-ol + NAD+ [Seo 2011]; (3R,4S)-trans-isoflavan-4-ol + NADH + H+ + O2 -> (3R,4S)-3-(7-oxabicyclo[4.1.0]hepta-1,3,5-trien-2-yl)-3,4-dihydro-2H-chromen-4-ol + NAD+ [Seo 2011]; (3S,4R)-trans-isoflavan-4-ol + NADH + H+ + O2 -> (3S,4R)-3-(7-oxabicyclo[4.1.0]hepta-1,3,5-trien-2-yl)-3,4-dihydro-2H-chromen-4-ol + NAD+ [Seo 2011]; BDO shows stereoselective preference to the stereoisomers of isoflavan-4-ol in the order (3S,4S)-cis-isoflavan-4-ol > (3R,4S)-transisoflavan-4-ol > (3S,4R)-trans-isoflavan-4-ol > (3R,4R)-cisisoflavan-4-ol [Seo 2011]

References:
[Resnick 1993] Resnick, S.M.; Torok, D.S.; Gibson, D.T. Oxidation of carbazole to 3-hydroxycarbazole by naphthalene 1,2-dioxygenase and biphenyl 2,3-dioxygenase (1993), FEMS Microbiol. Lett., 113, 297-302.
[Erickson 1993] Erickson, B.D.; Mondello, F.J. Enhanced biodegradation of polychlorated biphenyls after site-directed mutagenesis of a biphenyl dioxygenase gene (1993), Appl. Environ. Microbiol., 59, 3858-3862.
[Hurtubise 1996] Hurtubise, Y.; Barriault, D.; Sylvestre, M. Characterization of active recombinant His-tagged oxygenase component of Comamonas testosteroni B-356 biphenyl dioxygenase (1996), J. Biol. Chem., 271, 8152-8156.
[Resnick 1996] Resnick, S.M.; Gibson, D.T. Oxidation of 6,7-dihydro-5H-benzocycloheptene by bacterial strains expressing naphthalene dioxygenase, biphenyl dioxygenase, and toluene dioxygenase yields homochiral mono-ol or cis-diol enantiomers as major products (1996), Appl. Environ. Microbiol., 62, 1364-1368.
[McKay 1997] McKay, D.B.; Seeger, M.; Zielinski, M.; Hofer, B.; Timmis, K.N. Heterologous expression of biphenyl dioxygenase-encoding genes from a gram-positive broad-spectrum polychlorinated biphenyl degrader and characterization of chlorobiphenyl oxidation by the gene products (1997), J. Bacteriol., 179, 1924-1930.
[Hurtubise 1998] Hurtubise, Y.; Barriault, D.; Sylvestre, M. Involvement of the terminal oxygenase beta subunit in the biphenyl dioxygenase reactivity pattern toward chlorobiphenyls (1998), J. Bacteriol., 180, 5828-5835.
[Chebrou 1999] Chebrou, H.; Hurtubise, Y.; Barriault, D.; Sylvestre, M. Heterologous expression and characterization of the purified oxygenase component of Rhodococcus globerulus P6 biphenyl dioxygenase and of chimeras derived from it (1999), J. Bacteriol., 181, 4805-4811.
[Seeger 2001] Seeger, M.; Camara, B.; Hofer, B. Dehalogenation, denitration, dehydroxylation, and angular attack on substituted biphenyls and related compounds by a biphenyl dioxygenase (2001), J. Bacteriol., 183, 3548-3555.
[Imbeault 2000] Imbeault, N.Y.; Powlowski, J.B.; Colbert, C.L.; Bolin, J.T.; Eltis, L.D. Steady-state kinetic characterization and crystallization of a polychlorinated biphenyl-transforming dioxygenase (2000), J. Biol. Chem., 275, 12430-12437.
[Kim 2003] Kim, S.Y.; Jung, J.; Lim, Y.; Ahn, J.H.; Kim, S.I.; Hur, H.G. cis-2', 3'-Dihydrodiol production on flavone B-ring by biphenyl dioxygenase from Pseudomonas pseudoalcaligenes KF707 expressed in Escherichia coli (2003), Antonie van Leeuwenhoek, 84, 261-268.
[L'Abbee J.B.; Barriault 2005] L'Abbee J.B.; Barriault, D.; Sylvestre, M. Metabolism of dibenzofuran and dibenzo-p-dioxin by the biphenyl dioxygenase of Burkholderia xenovorans LB400 and Comamonas testosteroni B-356 (2005), Appl. Microbiol. Biotechnol., 67, 506-514.
[Barriault 2001] Barriault, D.; Simard, C.; Chatel, H.; Sylvestre, M. Characterization of hybrid biphenyl dioxygenases obtained by recombining Burkholderia sp. strain LB400 bphA with the homologous gene of Comamonas testosteroni B-356 (2001), Can. J. Microbiol., 47, 1025-1032.
[Francova 2004] Francova, K.; Mackova, M.; Macek, T.; Sylvestre, M. Ability of bacterial biphenyl dioxygenases from Burkholderia sp. LB400 and Comamonas testosteroni B-356 to catalyse oxygenation of ortho-hydroxychlorobiphenyls formed from PCBs by plants (2004), Environ. Pollut., 127, 41-48.
[Suenaga 2001] Suenaga, H.; Mitsuoka, M.; Ura, Y.; Watanabe, T.; Furukawa, K. Directed evolution of biphenyl dioxygenase: emergence of enhanced degradation capacity for benzene, toluene, and alkylbenzenes (2001), J. Bacteriol., 183, 5441-5444.
[Barriault 2002] Barriault, D.; Plante, M.M.; Sylvestre, M. Family shuffling of a targeted bphA region to engineer biphenyl dioxygenase (2002), J. Bacteriol., 184, 3794-3800.
[Zielinski 2003] Zielinski, M.; Kahl, S.; Hecht, H.J.; Hofer, B. Pinpointing biphenyl dioxygenase residues that are crucial for substrate interaction (2003), J. Bacteriol., 185, 6976-6980.
[Zielinski 2002] Zielinski, M.; Backhaus, S.; Hofer, B. The principal determinants for the structure of the substrate-binding pocket are located within a central core of a biphenyl dioxygenase alpha subunit (2002), Microbiology, 148, 2439-2448.
[Han 2005] Han, J.; Kim, S.Y.; Jung, J.; Lim, Y.; Ahn, J.H.; Kim, S.I.; Hur, H.G. Epoxide formation on the aromatic B ring of flavanone by biphenyl dioxygenase of Pseudomonas pseudoalcaligenes KF707 (2005), Appl. Environ. Microbiol., 71, 5354-5361.
[Witzig 2006] Witzig, R.; Junca, H.; Hecht, H.J.; Pieper, D.H. Assessment of toluene/biphenyl dioxygenase gene diversity in benzene-polluted soils: links between benzene biodegradation and genes similar to those encoding isopropylbenzene dioxygenases (2006), Appl. Environ. Microbiol., 72, 3504-3514.
[Suenaga 2006a] Suenaga, H.; Goto, M.; Furukawa, K. Active-site engineering of biphenyl dioxygenase: effect of substituted amino acids on substrate specificity and regiospecificity (2006), Appl. Microbiol. Biotechnol., 71, 168-176.
[Yu 2007] Yu, C.L.; Liu, W.; Ferraro, D.J.; Brown, E.N.; Parales, J.V.; Ramaswamy, S.; Zylstra, G.J.; Gibson, D.T.; Parales, R.E. Purification, characterization, and crystallization of the components of a biphenyl dioxygenase system from Sphingobium yanoikuyae B1 (2007), J. Ind. Microbiol. Biotechnol., 34, 311-324.
[Shindo 2005] Shindo, K.; Nakamura, R.; Osawa, A.; Kagami, O.; Kanoh, K.; Furukawa, K.; Misawa, N. Biocatalytic synthesis of monocyclic arene-dihydrodiols and -diols by Escherichia coli cells expressing hybrid toluene/biphenyl dioxygenase and dihydrodiol dehydrogenase genes (2005), J. Mol. Catal. B, 35, 134-141.
[Shindo 2007] Shindo, K.; Shindo, Y.; Hasegawa, T.; Osawa, A.; Kagami, O.; Furukawa, K.; Misawa, N. Synthesis of highly hydroxylated aromatics by evolved biphenyl dioxygenase and subsequent dihydrodiol dehydrogenase (2007), Appl. Microbiol. Biotechnol., 75, 1063-1069.
[Ferraro 2007] Ferraro, D.J.; Brown, E.N.; Yu, C.; Parales, R.E.; Gibson, D.T.; Ramaswamy, S. Structural investigations of the ferredoxin and terminal oxygenase components of the biphenyl 2,3-dioxygenase from Sphingobium yanoikuyae B1 (2007), BMC Struct. Biol., 7, 10.
[Chadhain 2007] Chadhain, S.M.; Moritz, E.M.; Kim, E.; Zylstra, G.J. Identification, cloning, and characterization of a multicomponent biphenyl dioxygenase from Sphingobium yanoikuyae B1 (2007), J. Ind. Microbiol. Biotechnol., 34, 605-613.
[Seo 2009] Seo, J.; Kang, S.I.; Kim, M.; Won, D.; Takahashi, H.; Ahn, J.H.; Chong, Y.; Lee, E.; Lim, Y.; Kanaly, R.A.; Han, J.; Hur, H.G. TD-DFT-assisted absolute configuration determination of cis-dihydrodiol metabolite produced from isoflavone by biphenyl dioxygenase (2009), Anal. Biochem., 397, 29-36.
[Correa 2010c] Correa, P.A.; Lin, L.; Just, C.L.; Hu, D.; Hornbuckle, K.C.; Schnoor, J.L.; Van Aken, B. The effects of individual PCB congeners on the soil bacterial community structure and the abundance of biphenyl dioxygenase genes (2010), Environ. Int., 36, 906-910.
[Baig 2010] Baig, M.S.; Manickam, N. Homology modeling and docking studies of Comamonas testosteroni B-356 biphenyl-2,3-dioxygenase involved in degradation of polychlorinated biphenyls (2010), Int. J. Biol. Macromol., 46, 47-53.
[Vezina 2008] Vezina, J.; Barriault, D.; Sylvestre, M. Diversity of the C-terminal portion of the biphenyl dioxygenase large subunit (2008), J. Mol. Microbiol. Biotechnol., 15, 139-151.
[Capodicasa 2009] Capodicasa, S.; Fedi, S.; Carnevali, M.; Caporali, L.; Viti, C.; Fava, F.; Zannoni, D. Terminal-restriction fragment length polymorphism analysis of biphenyl dioxygenase genes from a polychlorinated biphenyl-polluted soil (2009), Res. Microbiol., 160, 742-750.
[Seo 2011] Seo, J.; Kang, S.I.; Won, D.; Kim, M.; Ryu, J.Y.; Kang, S.W.; Um, B.H.; Pan, C.H.; Ahn, J.H.; Chong, Y.; Kanaly, R.A.; Han, J.; Hur, H.G. Absolute configuration-dependent epoxide formation from isoflavan-4-ol stereoisomers by biphenyl dioxygenase of Pseudomonas pseudoalcaligenes strain KF707 (2011), Appl. Microbiol. Biotechnol., 89, 1773-1782.
[Zhao 2017] Zhao, Q.; Bilal, M.; Yue, S.; Hu, H.; Wang, W.; Zhang, X. Identification of biphenyl 2, 3-dioxygenase and its catabolic role for phenazine degradation in Sphingobium yanoikuyae B1 (2017), J. Environ. Manag., 204, 494-501 .